NDUFA4L2 (Homo sapiens): relations recorded in Recon X
Pathway Commons derived these pairs by rule from the database's reactions. Any PMIDs belong to those reactions, and may not test the pair.

NDUFA4L2 catalyses a step that follows the step catalysed by ABAT [PMID 2925663, 7721088, 8155713, 8269919, 8786138, 9417993 and 1 more].
NDUFA4L2 catalyses a step that precedes the step catalysed by ABAT [PMID 2925663, 7721088, 8155713, 8269919, 8786138, 9417993 and 1 more].
NDUFA4L2 controls consumption of 4-Aminobutanoate [PMID 2925663, 8155713, 8269919, 8786138, 9417993]; 4-ammoniobutanal [PMID 2925663, 8155713, 8269919, 8786138, 9417993].
NDUFA4L2 controls production of 4-Aminobutanoate [PMID 2925663, 8155713, 8269919, 8786138, 9417993]; 4-ammoniobutanal [PMID 2925663, 8155713, 8269919, 8786138, 9417993].